ATP6V1F: pathway-derived functional interactions
Reactome functional interaction network. Organism: Homo sapiens.

ATP6V1F is acted on by [activation] CASTOR1, CASTOR2, FLCN, FNIP1, FNIP2, SAMTOR, SESN1, SESN2.
ATP6V1F is functionally linked, without direction, to [activation, inhibition] DEPDC5, ITFG2, KICS2, KPTN, MIOS, NPRL2, NPRL3, SEC13, SEH1L, SZT2, WDR24, WDR59.
ATP6V1F is functionally linked, without direction, to [same complex, shared input] ATP6AP1, MLST8, MTOR, RHEB, RPTOR, SLC38A9.
ATP6V1F is functionally linked, without direction, to [same complex] ATP6V0A1, ATP6V0A2, ATP6V0A4, ATP6V0B, ATP6V0C, ATP6V0D1, ATP6V0D2, ATP6V0E1, ATP6V0E2, ATP6V1A, ATP6V1B1, ATP6V1B2, ATP6V1C1, ATP6V1C2, ATP6V1D, ATP6V1E1, ATP6V1E2, ATP6V1G1, ATP6V1G2, ATP6V1G3, ATP6V1H, LAMTOR1, LAMTOR2, LAMTOR3, LAMTOR4, LAMTOR5, RRAGA, RRAGB, RRAGC, RRAGD, TCIRG1.
ATP6V1F is inhibited by (-) [inhibition] SH3BP4.